L-Alanyl-[peptidyl-carrier protein]
KEGG compound C22364
Also called: L-Alanyl-[pcp]

Properties
Formula: C3H6NOSR

Reactions
(L-Alanyl)adenylate + Peptidyl-carrier protein <=> AMP + L-Alanyl-[peptidyl-carrier protein] (R12726, EC 6.2.1.67)
ATP + L-Alanine + Peptidyl-carrier protein <=> AMP + Diphosphate + L-Alanyl-[peptidyl-carrier protein] (R12727, EC 6.2.1.67)

Comment
Generic compound in reaction hierarchy
R = PCP (peptidyl carrier protein)

Cross-references
PubChem: 497619724
